Pathway figure: Hexosamine Signaling Pathway: O-GlcNAc cycling in feast or famine
Paper: The Hexosamine Signaling Pathway: O-GlcNAc cycling in feast or famine. John A. Hanover, et al. Biochim Biophys Acta. ;1800(2):80. PMC2815088, Figure 6
Candidate Homo sapiens genes, from OCR of the figure and alias matching: MTOR, OGT, OGA, POLI

Caption: As a modulator of signaling, endocytosis, transcription, translation and protein stability, the HSP may coordinately regulate nutrient sparing and salvage. Some of the key intracellular targets of O-GlcNAc modification are shown with respect to their role in nutrient uptake and salvage. OGT modifies numerous signaling cascades including those triggered by PI3K, MAPK, AMPK and mTOR (For details, see ). In addition, by interacting with adapters like the D. melanogaster protein Milton, OGT may modulate intracellular movement of mitochondria on microtubules. The mammalian Milton homolog GRIF-1 binds to OGT and may be involved in orchestrating directed organelle movement including the trafficking of neurosecretory vesicles, endosomes, lysosomes and autophagosomes. These processes are critical for nutrient acquisition and immunity. OGT overexpression alters the movement of GLUT4 rich endosomes to the plasma membrane in response to insulin, a hallmark of mammalian insulin resistance. O-GlcNAc may also play a role in the switch from anabolic to catabolic metabolism. For example, O-GlcNAc modifies many ribosomal proteins and is required for the formation of stress granules involved in mRNA triage. O-GlcNAc also regulates the proteasome by modifying the ATP-dependent rpt2 domain as described in the text, and may directly, or indirectly regulate autophagy. O-GlcNAc also modifies nuclear pores and transcription-complexes playing an essential role in transcriptional repression [].
